Pathway figure: Viral infections in humans and mice with genetic deficiencies of the type I IFN response pathway
Paper: Viral infections in humans and mice with genetic deficiencies of the type I IFN response pathway. Isabelle Meyts, et al. Eur J Immunol. ;51(5):1039-1061. PMC8900014, F1
Automatic matches of the figure's words to Homo sapiens gene names (unchecked): TYK2, HLA-DRB1, STAT2, IFNAR1, IFNAR2, IRF9, IFNLR1, IFNGR1, IFNGR2, JAK2

Caption: Overview of Type I, Type II and Type III Signaling Pathways. Upon binding to their respective receptors, the JAK-STAT signaling pathways are activated that lead ultimately to induction and transcription of ISGs, resulting in the induction of antiviral responses. In humans, IFNAR1 and IFNAR2 deficiency predispose to disease following LAV vaccine, but also to Herpes Simplex Encephalitis and severe COVID-19. AR STAT2 deficiency is characterized by a broader phenotype with susceptibility to LAV but also to various other viruses. AR complete STAT1 deficiency presents with the most severe phenotype, including life-threatening viral infections, but also life-threatening mycobacterial infections. TYK2 deficiency is similar but with a somewhat milder viral phenotype. No humans with complete JAK1 deficiency are described until now. In mice, there is broad viral susceptibility with STAT1−/− more severe than Ifnar1−/− and Ifnaar2−/− and STAT2−/− mice, and these more severe than Tyk2−/− and Irf9−/− at least for the viruses and the models tested. The width of the blue bar indicates the extent of viral susceptibility.
